MNXR162771: SR1 1

Reaction: 5-aminopentanoate + Proton motive force + NAD(+) = Selenoprotein + NADH + D-proline
Not balanced or not checked.
Compounds:
- 5-aminopentanoate (MNXM1092488; biggM:a5pn)
- Proton motive force (MNXM1094008; biggM:pmf)
- NAD(+) (MNXM8; chebi:57540), C21H26N7O14P2, charge -1, SMILES NC(=O)C1=CC=C[N+]([C@@H]2O[C@H](COP(=O)([O-])OP(=O)([O-])OC[C@H]3O[C@@H](N4C=NC5=C4N=CN=C5N)[C@H](O)[C@@H]3O)[C@@H](O)[C@H]2O)=C1
- Selenoprotein (MNXM1094115; biggM:selprotein)
- NADH (MNXM10; chebi:57945), C21H27N7O14P2, charge -2, SMILES NC(=O)C1=CN([C@@H]2O[C@H](COP(=O)([O-])OP(=O)([O-])OC[C@H]3O[C@@H](N4C=NC5=C4N=CN=C5N)[C@H](O)[C@@H]3O)[C@@H](O)[C@H]2O)C=CC1
- D-proline (MNXM162989; chebi:57726), C5H9NO2, charge 0, SMILES O=C([O-])[C@H]1CCC[NH2+]1

The same reaction in each source database:
- BiGG SR1_1 (SR1 1): Nicotinamide adenine dinucleotide + 5-aminopentanoate + Proton motive force = H+ + Nicotinamide adenine dinucleotide - reduced + D-Proline + Selenoprotein
